Organism: Bacillus subtilis 168
Source: SubtiWiki

Genes in order:
1. xhlA (BSU_12790): unknown
2. xhlB (BSU_12800): putative holin
3. xlyA (BSU_12810): N-acetylmuramoyl-L-alanine amidase

Sigma factor: xpf

Operon: xhlA to xlyA operon
